Enzyme: (+)-kolavelool synthase
EC 3.1.7.12
Class: Hydrolases > Acting on ester bonds > Diphosphoric-monoester hydrolases
Systematic name: kolavenyl-diphosphate diphosphohydrolase
Also called: Haur_2146

[Reaction]
  (+)-kolavenyl diphosphate + H2O = (+)-kolavelool + diphosphate

[Reactions in KEGG]
  (+)-Kolavenyl diphosphate + H2O <=> (+)-Kolavelool + Diphosphate (R11787)

[Substrates]
  (+)-kolavenyl diphosphate; H2O

[Products]
  (+)-kolavelool; diphosphate

[Comment]
  Isolated from the bacterium Herpetosiphon aurantiacus.

[Orthologs]
  (+)-kolavelool synthase (K22313)

[History]
  EC 3.1.7.12 created 2017

[References]
  Nakano C et al. Identification of a new diterpene biosynthetic gene cluster that produces O-methylkolavelool in Herpetosiphon aurantiacus. Chembiochem 16:772-81 (2015) PMID:25694050
